Organism: Salinispora tropica (strain ATCC BAA-916 / DSM 44818 / JCM 13857 / NBRC 105044 / CNB-440)

Sub-pathway: L-valine from pyruvate
Step 2 of 4: Ketol-acid reductoisomerase (NADP(+)), gene ilvC (Strop_1235), UniProt A4X4A5, EC 1.1.1.86
  (2R)-2,3-dihydroxy-3-methylbutanoate + NADP(+) = (2S)-2-acetolactate + NADPH + H(+) [RHEA:22068]
  (2R,3R)-2,3-dihydroxy-3-methylpentanoate + NADP(+) = (S)-2-ethyl-2-hydroxy-3-oxobutanoate + NADPH + H(+) [RHEA:13493]
  Cofactors: Mg(2+)
  Evidence for the pathway: by sequence model

Pathway: L-valine biosynthesis (amino-acid biosynthesis) in Salinispora tropica (strain ATCC BAA-916 / DSM 44818 / JCM 13857 / NBRC 105044 / CNB-440).
